Pathway figure: Probable sulfoquinovose biosynthesis pathway in S
Paper: Sulfoquinovose synthase – an important enzyme in the N-glycosylation pathway of Sulfolobus acidocaldarius. Benjamin H. Meyer, et al. Mol Microbiol. ;82(5):1150-1163. PMC4391026, Fig. 1
Possible Homo sapiens genes, matched automatically to the figure's text: ADCY10, ADCY4, ADCY7, ADCY5, ADCY6, ADCY1, OFCC1, ADCY3, ADCY8, ADCY9, ADCY2

Caption: Probable sulfoquinovose biosynthesis pathway in S. acidocaldarius.A. Proposed biosynthetic pathway of the UDP-sulfoquinovose in S. acidocaldarius. R1, GlcNAc-P-Dol; UTP, uridine triphosphate; agl2 encoding for an UDP-glucose pyrophosphorylase; agl3 coding for an UDP-sulfoquinovose synthase; agl1 coding for a membrane bound glucosyltransferase. Biosynthetic pathway in agreement with ().B. Physical map of the gene region of S. acidocaldarius, in which the gene coding for UDP-sulfoquinovose synthase is located. Illustrated are the genes Saci0420 until Saci0428. The red displayed gene encodes the UDP-sulfoquinovose synthase. The genes Saci0421 und Saci0422 are most likely also involved in the biosynthesis of sulfoquinovose (see A).
